# References for The DUF805 or PF05656 (DUF805) Family (TC 9.B.124)

Jack, D.L., N.M. Yang, and M.H. Saier, Jr. (2001). The drug/metabolite transporter superfamily. Eur J Biochem 268: 3620-3639.